Cellular Senescence in Metabolic-Associated Kidney Disease: An Update
Cellular Senescence in Metabolic-Associated Kidney Disease: An Update. Pan Gao, et al. Cells. 2022 Nov;11(21):3443. PMC9657665, F1

Potential Signaling Pathway of Cell Senescence. When normal cells are stimulated by cell stress, the p53/p21 and p16 pathways will be activated, thus inhibiting the activity of CDK, and, consequently, inhibiting the phosphorylation of Rb. Rb binds to E2F, which promotes DNA replication, and inactivates it, eventually causing cell replication arrested at the G1/S phase, where cellular senescence occurs. As senescence regulatory factors, SIRT1 can deacetylate p53 and interfere with its nuclear translocation process, while Klotho can also inhibit senescence signals by inhibiting the p53/p21 pathway, thereby regulating cell senescence.

Possible Homo sapiens genes, matched automatically to the figure's text: SIRT1, CDK2, CDK4, CDK6
Possible Mus musculus genes, matched automatically to the figure's text: Sirt1, Cdk2, Cdk4, Cdk6
